NrdR regulon
Rhodococcus sp. RHA1, RegPrecise 3

Biological process: Deoxyribonucleotide biosynthesis
Effector: Deoxyribonucleotides
Regulator family: NrdR
Regulator locus tag: RHA1_ro06790
Regulog: NrdR - Nocardiaceae
Regulator type: Transcription factor
Regulation mode: repressor
Size: 4 genes in 1 operons
Method: comparative genomics reconstruction; positions are relative to the first gene's start codon

Regulated operons:
- nrdH-nrdI-nrdE-nrdF. Sites: TCACAACATCTCGGGT at -188 (score 4.2); CCACTAGGTGTAGTGT at -156 (score 4.9). Genes: nrdH (RHA1_ro06439): Glutaredoxin-like protein NrdH, required for reduction of Ribonucleotide reductase class Ib; nrdI (RHA1_ro06440): Ribonucleotide reduction protein NrdI; nrdE (RHA1_ro06441): Ribonucleotide reductase of class Ib (aerobic), alpha subunit (EC 1.17.4.1) @ intein-containing; nrdF (RHA1_ro06442): Ribonucleotide reductase of class Ib (aerobic), beta subunit (EC 1.17.4.1).
